tryptophanol
Sus scrofa, Comparative Toxicogenomics Database, MeSH C069544

Effects on cell and tissue processes:
- [deoxynivalenol affects regulation of metabolic process] which results in decreased abundance of tryptophanol, in Serum (PMID 35307453)
